Dbi, diazepam binding inhibitor (Mus musculus)
==============================================

Lipid-related gene in the LIPID MAPS Proteome Database (LMP000747). Gene ID 13167. UniProt Q4VWZ5, P31786.

Synonyms: ACBD1; Acbp; EP; endozepine
Alternate names: acyl-CoA-binding protein; acyl-CoA binding protein; diazepam-binding inhibitor; diazepam binding inhibitor, splice form 1b
Map Location: 1 1 E2
Function: Binds medium- and long-chain acyl-CoA esters with very high affinity and may function as an intracellular carrier of acyl-CoA esters. It is also able to displace diazepam from the benzodiazepine (BZD) recognition site located on the GABA type A receptor. It is therefore possible that this protein also acts as a neuropeptide to modulate the action of the GABA receptor.
Similarity: Belongs to the ACBP family. {ECO:0000305}.
Similarity: Contains 1 ACB (acyl-CoA-binding) domain. {ECO:0000255 PROSITE-ProRule:PRU00573}.
Subcellular Location: Endoplasmic reticulum {ECO:0000250}. Golgi apparatus {ECO:0000250}. Note=Golgi localization is dependent on ligand binding. {ECO:0000250}.
Subunit: Monomer.
KEGG pathways: PPAR signaling pathway
GO function: fatty-acyl-CoA binding (IEA); lipid binding (IEA)
GO process: hair follicle development (IMP); skin development (IMP); transport (IEA); triglyceride metabolic process (IMP)
GO component: endoplasmic reticulum (IEA); Golgi apparatus (IEA); mitochondrion (IDA)
Domains: Acyl-CoA-binding protein, ACBP; Acyl-CoA-binding protein, ACBP, conserved site; FERM/acyl-CoA-binding protein, 3-helical bundle